Organism: Homo sapiens
Source: CORUM
Cell line: in vitro
Purification: x-ray crystallography
Reference: PMID 15449945

Subunits (1):
- ADH1C (alcohol dehydrogenase 1C (class I), gamma polypeptide): Alcohol dehydrogenase 1C

Complex: ADH1C homodimer
ADH1C belongs to class I ADH isoenzymes which are all expressed primarily in the liver. The zinc-dependent medium chain alcohol dehydrogenases are cytosolic, dimeric isoenzymes that catalyze the NAD-(H)-dependent, reversible oxidation of alcohols to their corresponding aldehydes or ketones. The complex has also been purified and investigated in PMID: 6342668.
Functions: alcohol dehydrogenase (NAD+) activity
Drugs: Using kinetic studies, it was shown that fomepizole (4-methylpyrazole) inhibits the activity of the ADH1C homodimer (PMID: 21167143).
